Category: No-Reflow Phenomenon
Organism: Homo sapiens
Source: DisGeNet, disease

Members (3):
CDH5, CTNNB1, JUP